Cholesterol biosynthesis in Pongo abelii (Sumatran orangutan) (Pongo pygmaeus abelii)

Class: Steroid biosynthesis

Member: Delta(14)-sterol reductase LBR, gene LBR, UniProt Q5R7H4, EC 1.3.1.70
  5alpha-cholest-8,14-dien-3beta-ol + NADPH + H(+) = 5alpha-cholest-8-en-3beta-ol + NADP(+) [RHEA:46456]
  4,4-dimethyl-5alpha-cholesta-8,24-dien-3beta-ol + NADP(+) = 4,4-dimethyl-5alpha-cholesta-8,14,24-trien-3beta-ol + NADPH + H(+) [RHEA:18561]
  4,4-dimethyl-8,14-cholestadien-3beta-ol + NADPH + H(+) = 4,4-dimethyl-5alpha-cholest-8-en-3beta-ol + NADP(+) [RHEA:46812]
  Location: Nucleus inner membrane; Multi-pass membrane protein. Nucleus. Cytoplasm. Endoplasmic reticulum membrane
  Function: Catalyzes the reduction of the C14-unsaturated bond of lanosterol, as part of the metabolic pathway leading to cholesterol biosynthesis (By similarity). Plays a critical role in myeloid cell cholesterol biosynthesis which is essential to both myeloid cell growth and functional maturation (By similarity). Mediates the activation of NADPH oxidases, perhaps by maintaining critical levels of cholesterol required for membrane lipid raft formation during neutrophil differentiation (By similarity). Anchors the lamina and the heterochromatin to the inner nuclear membrane (By similarity).
Member: Methylsterol monooxygenase 1, gene MSMO1, UniProt Q5R574, EC 1.14.18.9
  4,4-dimethyl-5alpha-cholest-7-en-3beta-ol + 6 Fe(II)-[cytochrome b5] + 3 O2 + 5 H(+) => 4alpha-carboxy-4beta-methyl-5alpha-cholest-7-ene-3beta-ol + 6 Fe(III)-[cytochrome b5] + 4 H2O [RHEA:55220]
  4,4-dimethyl-5alpha-cholesta-8,24-dien-3beta-ol + 6 Fe(II)-[cytochrome b5] + 3 O2 + 5 H(+) => 4beta-methylzymosterol-4alpha-carboxylate + 6 Fe(III)-[cytochrome b5] + 4 H2O [RHEA:55244]
  4alpha-methylzymosterol + 6 Fe(II)-[cytochrome b5] + 3 O2 + 5 H(+) => 4alpha-carboxyzymosterol + 6 Fe(III)-[cytochrome b5] + 4 H2O [RHEA:47056]
  4alpha-methyl-5alpha-cholest-7-en-3beta-ol + 6 Fe(II)-[cytochrome b5] + 3 O2 + 5 H(+) => 4alpha-carboxy-5alpha-cholest-7-en-3beta-ol + 6 Fe(III)-[cytochrome b5] + 4 H2O [RHEA:62768]
  4,4-dimethyl-5alpha-cholest-8-en-3beta-ol + 6 Fe(II)-[cytochrome b5] + 3 O2 + 5 H(+) => 4alpha-carboxy-4beta-methyl-5alpha-cholest-8-en-3beta-ol + 6 Fe(III)-[cytochrome b5] + 4 H2O [RHEA:62776]
  4alpha-methyl-5alpha-cholest-8-en-3beta-ol + 6 Fe(II)-[cytochrome b5] + 3 O2 + 5 H(+) => 4alpha-carboxy-5alpha-cholest-8-ene-3beta-ol + 6 Fe(III)-[cytochrome b5] + 4 H2O [RHEA:62780]
  Cofactors: Fe cation
  Location: Endoplasmic reticulum membrane; Multi-pass membrane protein
  Function: Catalyzes the three-step monooxygenation required for the demethylation of 4,4-dimethyl and 4alpha-methylsterols, which can be subsequently metabolized to cholesterol.
  Evidence for the pathway: by similarity
